# CD79B
Type: protein
Organism: Homo sapiens
Identifier: P40259
Protein name: B-cell antigen receptor complex-associated protein beta chain

Curated causal relations that act on it:
1. FYN (Tyrosine-protein kinase Fyn) up-regulates the activity of CD79B by phosphorylation at Tyr207 (DIDQTATyEDIVTLR), Tyr196 (GMEEDHTyEGLDIDQ).
  Evidence (PMID 9531288; in vitro): CD79b cytoplasmic tail-containing GST fusion proteins were phosphorylated in vitro by baculovirus-produced Fyn, >80% of phosphorylation occurred on the N-terminal ITAM tyrosine. CD79a and CD79b function as transducers of B cell antigen receptor signals via a cytoplasmic sequence, termed the immunoreceptor tyrosine-based activation motif (ITAM). pY195 and pY206 in CD79b
2. LYN (Tyrosine-protein kinase Lyn) up-regulates the activity of CD79B by phosphorylation at Tyr196 (GMEEDHTyEGLDIDQ).
  Evidence (PMID 9531288; in vitro): Y182 of CD79a appears to be the initial and preferred site of Ag receptor phosphorylation by Src family kinases. In vitro, Src family Lyn and Fyn predominantly phosphorylate this residue in CD79a, and Y195 does so in CD79b
3. SH2B1 (SH2B adapter protein 1) down-regulates the activity of CD79B by dephosphorylation; target in SIGNOR-C433; SIGNOR-C434; SIGNOR-C435; SIGNOR-C436.
  Evidence (PMID 32323266; Homo sapiens, B-lymphocyte): SHP-1 is recruited by the phosphorylated ITIM-bearing receptors such as CD22 and it dephosphorylates proximal BCR signaling molecules such as CD79, SYK, BLNK.